MNXR187680: reaction in the MetaNetX namespace

Reaction: 2-oxoglutarate + 2-hydroxy-4-aminobutanoate = 2-hydroxy-4-oxobutanoate + L-glutamate
Mass and charge balanced.
EC numbers: 2.6.1

The same reaction in each source database:
- MetaCyc RXN-19374: 2-hydroxy-4-aminobutanoate + 2-oxoglutarate <=> 2-hydroxy-4-oxobutanoate + L-glutamate
- ModelSEED rxn47870: 2-Oxoglutarate + 2-hydroxy-4-amino butylate = L-Glutamate + 2-hydroxy-4-oxobutanoate
